An enzyme class
Reactions measured:
- Cyanidin 3-O-beta-D-glucoside + 1-O-4-Hydroxybenzoyl-beta-D-glucose <-> 4-Hydroxybenzoate + Cyanidin 3,7-di-O-beta-D-glucoside
- Cyanidin 3-O-beta-D-glucoside + 1-O-Vanilloyl-beta-D-glucose <-> Vanillate + Cyanin
- H2O + Cyanin <-> Glucose + Cyanidin 3-O-beta-D-glucoside
- H2O + Cyanidin 3,7-di-O-beta-D-glucoside <-> Glucose + Cyanidin 3-O-beta-D-glucoside
- H2O + 1-O-Vanilloyl-beta-D-glucose <-> Glucose + Vanillate
- H2O + 1-O-4-Hydroxybenzoyl-beta-D-glucose <-> Glucose + 4-Hydroxybenzoate

EC 2.4.1.300, cyanidin 3-O-glucoside 7-O-glucosyltransferase (acyl-glucose) (SABIO-RK enzyme)
Class: Transferases > Glycosyltransferases > Hexosyltransferases